OXCT2, 3-oxoacid CoA transferase 2 (Homo sapiens)
=================================================

Lipid-related gene in the LIPID MAPS Proteome Database (LMP000765). Gene ID 64064. UniProt Q9BYC2.

Synonyms: SCOTT
Map Location: 1p34
EC Number: 2.8.3.5
Summary: OXCT2 is a testis-specific succinyl-CoA:3-oxoacid CoA transferase (EC 2.8.3.5), which catalyzes the reversible transfer of CoA from succinyl-CoA to acetoacetate in the first step of ketone body utilization. See also OXCT1 (MIM 601424).[supplied by OMIM, Mar 2008]
Catalytic Activity: Succinyl-CoA + a 3-oxo acid = succinate + a 3- oxoacyl-CoA.
Function: Key enzyme for ketone body catabolism. Transfers the CoA moiety from succinate to acetoacetate. Formation of the enzyme-CoA intermediate proceeds via an unstable anhydride species formed between the carboxylate groups of the enzyme and substrate (By similarity).
Pathway: Ketone metabolism; succinyl-CoA degradation; acetoacetyl- CoA from succinyl-CoA
Similarity: Belongs to the 3-oxoacid CoA-transferase family.
Subcellular Location: Mitochondrion .
Subunit: Homodimer.
Tissue Specificity: Testis specific.
KEGG pathways: Butanoate metabolism; Synthesis and degradation of ketone bodies; Valine, leucine and isoleucine degradation
GO function: 3-oxoacid CoA-transferase activity (IEA)
GO process: ketone body catabolic process (IEA)
GO component: mitochondrion (IDA); motile cilium (IDA)
Domains: 3-oxoacid CoA-transferase, subunit A; 3-oxoacid CoA-transferase, subunit B; 3-oxoacid_CoA-transferase; Coenzyme A transferase active site; Coenzyme A transferase binding site; Coenzyme A transferase family I